Integrated approach to functional analysis of an ERBB2 variant of unknown significance detected by a cancer gene panel test
Integrated approach to functional analysis of an ERBB2 variant of unknown significance detected by a cancer gene panel test. Yohei Harada, et al. Cell Oncol (Dordr). 2022;45(1):121-134. PMC8881279, F9

Summary of our study. a Schematic view of functional changes of ERBB2 E401G and S310F mutants. ERBB2 E401G and S310F mutants can stabilize ligand-free EGFR-HER2 heterodimers and activate the downstream MAPK pathway more efficiently than WT. These changes cause enhanced cancer activity, including increased invasive and proliferative capacities. b Workflow of functional analysis of VUS. After narrowing down the likely pathogenic variants using in silico prediction algorithms and general population databases, a combination of MD simulation analysis and in vitro and in vivo studies can lead to efficient functional analyses and identification of targets for molecular therapy
